Ppan (MGI:MGI:2178445)
Organism: Mus musculus
Type: Gene Ontology causal activity model

Annotated activities:
- Ppan acts causally upstream of or within regulation of cell growth by extracellular stimulus [sequence orthology: PMID 10873382]
Other statements:
- Ppan (located in nucleus) [sequence orthology: GO_REF:0000008]